# Calcitriol Drug Metabolism Action Pathway (SMP0142610)

Organism: Homo sapiens
Category: Metabolite Pathway / Drug Action

## Compounds and other labels in the diagram
Calcitriol